Caption: Brain targets involved in the mechanism of pain chronicity. Cortical targets of NIBS studies were primary motor cortex (M1), primary somatosensory cortex (S1), dorsolateral prefrontal cortex (DLPFC), and occipital field (OCF). Imaging studies have identified thalamus, hippocampus (Hipp), amygdala (AMY), and nucleus accumbens (NAc) as key subcortical regions implicated in pain chronicity. Anterior cingulate cortex (ACC) has been identified as an important relay in the medial pain pathway integrating sensory, attentional, and motivational components of pain that can also been targeted via cortical stimulation due to its interconnections with these targets. In tonic, acute pain stage, motor cortex, as well as somatosensory regions may undergo rapid changes as response to peripheral insult, and the magnitude of this response might be shaped by pre-existing individual differences within these regions. As demonstrated in NIBS studies, DLPFC regulates top-down inhibition of pain independently of motor cortex activation, possibly modulating sensory component in an early stage of pain development. As pain develops to the chronic stage, cognitive aspects of pain become more important mechanism and prefrontal regions may regulate the affective component of pain via their influence on cingulate and limbic circuits.
Paper: Brain Circuits Involved in the Development of Chronic Musculoskeletal Pain: Evidence From Non-invasive Brain Stimulation. Mina Kandić, et al. Front Neurol. 2021;12:732034. PMC8438114, F1
Pathway figure: Brain Circuits Involved in the Development of Chronic Musculoskeletal Pain: Evidence From Non-invasive Brain Stimulation
